methylmercuric chloride
Bos taurus, Comparative Toxicogenomics Database, MeSH C004925

Methylmercuric chloride results in decreased activity of protein:
- GPX1 (PMID 19770487)

Methylmercuric chloride results in increased expression of mRNA:
- SLC39A8 (PMID 34822840)
